# slc44
Organism: Homo sapiens
Source: Surfaceome, functional category of intercellular communication
Parent category: transporter

Members (5):
SLC44A1, SLC44A2, SLC44A3, SLC44A4, SLC44A5